Curated chemical-gene interactions, Comparative Toxicogenomics Database
Organism: organism not stated

Effects on cell and tissue processes:
- the compound results in decreased angiogenesis (PMID 24752613)

Compound: 5,7-dihydroxy-3-(3-hydroxy-4-methoxybenzyl)-6-methoxychroman-4-one (MeSH C524883)
